Organism: Pseudomonas aeruginosa PAO1
Location: Cytoplasmic Membrane
General function: phosphate ion transport
Specific function: inorganic phosphate transmembrane transporter activity

Protein: probable phosphate transporter (PA0450)